A compound

[Properties]
  Formula: C19H28O3
  Exact mass: 304.2038
  Mol weight: 304.42

[Reactions]
  Testosterone + [Reduced NADPH---hemoprotein reductase] + Oxygen <=> this compound + [Oxidized NADPH---hemoprotein reductase] + H2O (R02503, EC 1.14.14.1)
  this compound + Acceptor <=> 7alpha-Hydroxyandrost-4-ene-3,17-dione + Reduced acceptor (R04760)

[Pathways]
  Steroid hormone biosynthesis (map00140)

[Classification]
  Compounds with biological roles > Hormones and transmitters > Steroid hormones > Androgens
  Lipids > ST  Sterol lipids > ST02 Steroids > ST0202 C19 steroids (androgens) and derivatives

Name of this compound: 7alpha-Hydroxytestosterone
KEGG compound C05291

[Cross-references]
  CAS: 62-83-9
  PubChem: 7676
  ChEBI: 196340 2295
  LIPIDMAPS: LMST02020068
  NIKKAJI: J239.114G
